Pathway: isopentenyl diphosphate biosynthesis via DXP pathway
Organism: Shewanella oneidensis (strain ATCC 700550 / JCM 31522 / CIP 106686 / LMG 19005 / NCIMB 14063 / MR-1)

Class: Isoprenoid biosynthesis

Sub-pathway: isopentenyl diphosphate from 1-deoxy-D-xylulose 5-phosphate
Step 1 of 6: 1-deoxy-D-xylulose 5-phosphate reductoisomerase, gene dxr (SO_1635), UniProt Q8EGG9, EC 1.1.1.267
  1-deoxy-D-xylulose 5-phosphate + NADPH + H(+) => 2-C-methyl-D-erythritol 4-phosphate + NADP(+) [RHEA:13717]
  Cofactors: Mg(2+), Mn(2+)
  Evidence for the pathway: by sequence model
Step 2 of 6: 2-C-methyl-D-erythritol 4-phosphate cytidylyltransferase, gene ispD (SO_3438), UniProt Q8EBR2, EC 2.7.7.60
  2-C-methyl-D-erythritol 4-phosphate + CTP + H(+) = 4-CDP-2-C-methyl-D-erythritol + diphosphate [RHEA:13429]
  Evidence for the pathway: by sequence model
Step 3 of 6: 4-diphosphocytidyl-2-C-methyl-D-erythritol kinase, gene ispE (SO_3836), UniProt Q8EAR0, EC 2.7.1.148
  4-CDP-2-C-methyl-D-erythritol + ATP = 4-CDP-2-C-methyl-D-erythritol 2-phosphate + ADP + H(+) [RHEA:18437]
  Evidence for the pathway: by sequence model
Step 4 of 6: 2-C-methyl-D-erythritol 2,4-cyclodiphosphate synthase, gene ispF (SO_3437), UniProt Q8EBR3, EC 4.6.1.12
  4-CDP-2-C-methyl-D-erythritol 2-phosphate = 2-C-methyl-D-erythritol 2,4-cyclic diphosphate + CMP [RHEA:23864]
  Cofactors: a divalent metal cation
  Evidence for the pathway: by sequence model
Step 5 of 6: 4-hydroxy-3-methylbut-2-en-1-yl diphosphate synthase (flavodoxin), gene ispG (SO_3312), UniProt Q8EC32, EC 1.17.7.3
  (2E)-4-hydroxy-3-methylbut-2-enyl diphosphate + oxidized [flavodoxin] + H2O + 2 H(+) = 2-C-methyl-D-erythritol 2,4-cyclic diphosphate + reduced [flavodoxin] [RHEA:43604]
  Cofactors: [4Fe-4S] cluster
  Evidence for the pathway: by sequence model
Step 6 of 6: 4-hydroxy-3-methylbut-2-enyl diphosphate reductase, gene ispH (SO_3529), UniProt Q8EBI7, EC 1.17.7.4
  isopentenyl diphosphate + 2 oxidized [2Fe-2S]-[ferredoxin] + H2O = (2E)-4-hydroxy-3-methylbut-2-enyl diphosphate + 2 reduced [2Fe-2S]-[ferredoxin] + 2 H(+) [RHEA:24488]
  dimethylallyl diphosphate + 2 oxidized [2Fe-2S]-[ferredoxin] + H2O = (2E)-4-hydroxy-3-methylbut-2-enyl diphosphate + 2 reduced [2Fe-2S]-[ferredoxin] + 2 H(+) [RHEA:24825]
  Cofactors: [4Fe-4S] cluster
  Function: Catalyzes the conversion of 1-hydroxy-2-methyl-2-(E)-butenyl 4-diphosphate (HMBPP) into a mixture of isopentenyl diphosphate (IPP) and dimethylallyl diphosphate (DMAPP). Acts in the terminal step of the DOXP/MEP pathway for isoprenoid precursor biosynthesis.
  Evidence for the pathway: by sequence model
